CGAS-STING pathway in tumor promotion
cGAS-STING, an important pathway in cancer immunotherapy. Minlin Jiang, et al. J Hematol Oncol. 2020;13:81. PMC7310007, F4

Regulation of cGAS-STING pathway in tumor promotion. The cGAS-STING pathway could exert its pro-tumor role in metastatic tumor settings. STING functions as a platform for different tumorigenic programs. High chromosome instability (CIN) tumors generated micronuclei, and its rupture could release DNA to the cytosol, enhancing the sense of cGAS-STING. Low tumor antigenicity and cytoplasmic chromatin chronic activation contribute to malignancy formation, through the activation of the cGAS-STING pathway. Chronic activation could also downregulate the expression of type I IFNs, upregulate noncanonical NF-κB signaling, and promote tumor metastasis. Indoleamine 2,3-dioxygenase (IDO) and anti-inflammatory cytokines released from the tumor induces the formation of an immunosuppressive TME. STING may also promote immune evasion and tumor metastasis by PD-L1 upregulation and autophagy induction. In addition, cGAMP, particularly, was reported to transfer from the tumor cells through gap junctions to astrocytes, promoting NF-κB and IFN signaling and inducing brain metastasis ultimately. Abbreviations: cGAMP, 2′,3′-cyclic GMP-AMP; IDO, indoleamine 2,3-dioxygenase; PD-L1, programmed death-ligand 1; TME, tumor microenvironment
